yvdT to yvdR operon
Bacillus subtilis 168, SubtiWiki

Genes in order:
1. yvdT (BSU_34480): unknown
2. yvdS (BSU_34490): subunit of unidentified multidrug transporter
3. yvdR (BSU_34500): subunit of unidentified multidrug transporter
